Kinetic measurements of one enzymatic reaction
Homo sapiens: enzyme, XIAP (P98170), CASP3 (P42574), XIAP (P98170), CASP3 (P42574). Source: Mathematical modeling identifies inhibitors of apoptosis as mediators of positive feedback and bistability (PMID 16978046).
  - forward direction

Reaction: Caspase-3 cleaved + XIAP <-> Caspase-3 cleaved-XIAP complex (SABIO-RK)